Candidate Homo sapiens genes, from OCR of the figure and alias matching: JAK2, IGF1, INS
Candidate Mus musculus genes, from OCR of the figure and alias matching: Jak2, Gh, Igf1

Caption: Direct and indirect actions of GH in controlling hepatocyte carbohydrate and lipid metabolism in response to nutrient deprivation (fasting, food restriction, diabetes type (I), and nutrient excess (overnutrition, obesity, and diabetes type (II)). Left panel: In the context of nutrient deprivation, circulating insulin and IGF1 levels are reduced, while the GH level is increased. GH promotes white adipose tissue lipolysis, leading to an increase in circulating non-esterified fatty acids (NEFA) and glycerol that serve as substrates for hepatic gluconeogenesis, fatty acid (β) oxidation, and ketogenesis. The NEFA released from lipolysis impairs glucose uptake in the skeletal muscle, due to substrate competition. There is suggestive evidence that GH directly stimulates gluconeogenesis and plays a role in ATP generation to sustain gluconeogenesis. However, it should be noted that prolonged fasting leads to hepatic GH resistance. Therefore, these direct actions of GH on gluconeogenesis may be more relevant in normal diurnal cycles of feeding and fasting. Right panel: In the context of nutrient excess, obesity develops and can lead to skeletal muscle and WAT insulin resistance, linked to inflammation. This is associated with the development of hepatic insulin resistance and steatosis. In this context, circulating GH levels are reduced. Evidence collected from mouse models with the loss of hepatocyte GHR indicates the GHR is required to suppress steatosis by inhibiting glycolysis driven de novo lipogenesis (DNL). The exact mechanisms driving enhanced DNL after hepatocyte-specific loss of GH signaling remains to be determined and could include the following: (1) derepression of hepatic insulin signaling; (2) a reduction in gluconeogenesis shifting substrates toward DNL; and/or (3) regulating, yet to be determined, endpoints that alter glycolysis-driven DNL. Green lines (ending >) depict positive actions, and red lines (ending |) depict negative actions. Dotted lines (…) indicate reduced signaling due to impaired receptor signaling, while dashed lines (---) indicate reduced pathway activation due to a reduction in ligand.
Paper: Towards Understanding the Direct and Indirect Actions of Growth Hormone in Controlling Hepatocyte Carbohydrate and Lipid Metabolism. Mari C. Vázquez-Borrego, et al. Cells. 2021 Oct;10(10):2532. PMC8533955, F2
Pathway figure: Towards Understanding the Direct and Indirect Actions of Growth Hormone in Controlling Hepatocyte Carbohydrate and Lipid Metabolism
